microRNA: hsa-miR-5681a
Species: Homo sapiens
Database: miRTarBase
Content: experimentally tested microRNA to target interactions; genes are those of the organism named

Weak evidence from HITS-CLIP, PMID 19536157 (3):
CIAO1, AHCY, CYP27B1

Weak evidence from HITS-CLIP, PMID 23313552 (4):
- ANGEL1 (angel homolog 1)
- CNBP (CCHC-type zinc finger nucleic acid binding protein)
- MIDN (midnolin)
- ZNF117 (zinc finger protein 117)

Weak evidence from HITS-CLIP, PMID 23824327 (7):
- CD40LG (CD40 ligand)
- FAM169BP (family with sequence similarity 169 member B, pseudogene)
- FUT6 (fucosyltransferase 6)
- INAVA (innate immunity activator)
- LINS1 (lines homolog 1)
- MGAT5 (alpha-1,6-mannosylglycoprotein 6-beta-N-acetylglucosaminyltransferase)
- ZMAT3 (zinc finger matrin-type 3)

Weak evidence from PAR-CLIP, PMID 20371350 (8):
SMDT1, SUPT7L, TUBD1, ALKBH5, ARID1A, GRWD1, ZNF284, TSHZ1

Weak evidence from PAR-CLIP, PMID 21572407 (8):
- ATXN7L3B (ataxin 7 like 3B)
- TWF1 (twinfilin actin binding protein 1)
- RAB4A (RAB4A, member RAS oncogene family)
- GTPBP2 (GTP binding protein 2)
- SNAP47 (synaptosome associated protein 47)
- VPS4B (vacuolar protein sorting 4 homolog B)
- ANAPC16 (anaphase promoting complex subunit 16)
- POLDIP3 (DNA polymerase delta interacting protein 3)

Weak evidence from PAR-CLIP, PMID 22012620 (6):
- AP1G1 (adaptor related protein complex 1 subunit gamma 1)
- FOXK2 (forkhead box K2)
- BANP (BTG3 associated nuclear protein)
- SNRNP48 (small nuclear ribonucleoprotein U11/U12 subunit 48)
- LRRC41 (leucine rich repeat containing 41)
- PFN1 (profilin 1)

Weak evidence from PAR-CLIP, PMID 22100165 (7):
MLLT1, MOB1B, POU3F2, NRIP3, KMT2A, TMEM167A, EIF6

Weak evidence from PAR-CLIP, PMID 22291592 (2):
- NF2 (NF2, moesin-ezrin-radixin like (MERLIN) tumor suppressor)
- DDX39A (DExD-box helicase 39A)

Weak evidence from PAR-CLIP, PMID 23446348 (12):
C11orf58 HMGN2 SEMA4D VMA22 PHF12 CCDC149 FKBP1A ID2 PRDM2 ITM2C ARPP19 ZNF83

Weak evidence from PAR-CLIP, PMID 23592263 (48):
- ALG8 (ALG8 alpha-1,3-glucosyltransferase)
- AP2M1 (adaptor related protein complex 2 subunit mu 1)
- ARHGAP39 (Rho GTPase activating protein 39)
- BRPF1 (bromodomain and PHD finger containing 1)
- C5orf24 (chromosome 5 open reading frame 24)
- CALR (calreticulin)
- CDKN1A (cyclin dependent kinase inhibitor 1A)
- CNOT6L (CCR4-NOT transcription complex subunit 6 like)
- FYTTD1 (forty-two-three domain containing 1)
- G3BP1 (G3BP stress granule assembly factor 1)
- GLRA3 (glycine receptor alpha 3)
- HDGF (heparin binding growth factor)
- IGF1R (insulin like growth factor 1 receptor)
- KCNA5 (potassium voltage-gated channel subfamily A member 5)
- KHSRP (KH-type splicing regulatory protein)
- KIAA2013 (KIAA2013)
- KLHDC3 (kelch domain containing 3)
- MGAT5B (alpha-1,6-mannosylglycoprotein 6-beta-N-acetylglucosaminyltransferase B)
- MRPL18 (mitochondrial ribosomal protein L18)
- NFAT5 (nuclear factor of activated T cells 5)
- NPTXR (neuronal pentraxin receptor)
- PCBP1 (poly(rC) binding protein 1)
- PCYT1A (phosphate cytidylyltransferase 1A, choline)
- POFUT3 (protein O-fucosyltransferase 3)
- POGZ (pogo transposable element derived with ZNF domain)
- PROSER2 (proline and serine rich 2)
- PXK (PX domain containing serine/threonine kinase like)
- RAB7A (RAB7A, member RAS oncogene family)
- RBM38 (RNA binding motif protein 38)
- RGMB (repulsive guidance molecule BMP co-receptor b)
- RNF41 (ring finger protein 41)
- RPS27A (ribosomal protein S27a)
- SCAMP5 (secretory carrier membrane protein 5)
- SDC4 (syndecan 4)
- SET (SET nuclear proto-oncogene)
- SLC16A1 (solute carrier family 16 member 1)
- SLC2A14 (solute carrier family 2 member 14)
- SMG1 (SMG1 nonsense mediated mRNA decay associated PI3K related kinase)
- SRPRB (SRP receptor subunit beta)
- STAT3 (signal transducer and activator of transcription 3)
- SUMO1 (small ubiquitin like modifier 1)
- TM9SF1 (transmembrane 9 superfamily member 1)
- TMED10 (transmembrane p24 trafficking protein 10)
- TPM3 (tropomyosin 3)
- TUBB2A (tubulin beta 2A class IIa)
- WEE1 (WEE1 G2 checkpoint kinase)
- ZNF138 (zinc finger protein 138)
- ZSCAN29 (zinc finger and SCAN domain containing 29)

Weak evidence from PAR-CLIP, PMID 24398324 (7):
C6orf120, MSANTD2, ZNF281, PHLDA3, HOXC6, TJAP1, ACTB

Weak evidence from PAR-CLIP, PMID 26701625 (22):
CHD3, BCL2L2-PABPN1, NACC1, ZFAND3, SOCS7, DCAF11, UBC, SENP2, TMEM138, AKT1S1, PABPN1, PRAG1, TMEM51, STMP1, RAB5C, MLF2, RUSF1, FOXK1, LRRC59, TUBB, ZC3H7B, STK4

Weak evidence from PAR-CLIP, PMID 27292025 (3):
ABHD12, HCFC1, PDGFB
